SNRNP70
Type: protein
Organism: Homo sapiens
Identifier: P08621
Protein name: U1 small nuclear ribonucleoprotein 70 kDa

Curated causal relations that act on it:
1. FUS (RNA-binding protein FUS) up-regulates the activity of SNRNP70 by binding.
  Evidence (PMID 26124092; Homo sapiens): FUS functions in coupling transcription to splicing by mediating an interaction between RNAP II and U1 snRNP